Regulated entity: ACTL6B
Type: protein
Organism: Homo sapiens
Identifier: O94805
Protein name: Actin-like protein 6B

Curated causal relations that act on it:
MYOD1/SWI/SNF complex (complex: MYOD1, PBX1, SWI/SNF complex) increases the expression of ACTL6B by transcriptional regulation (indirect).
  Evidence (PMID 15870273; Homo sapiens, muscle): Swi/snf enzymes are necessary for myod to activate muscle gene transcription / myod increased the expression of 94 genes and decreased that of 70 genes /these 94 genes (represented by 96 array features) were analyzed for their dependence on a functional brg1-based swi/snf complex. In the presence of dominant-negative brg1, 29 genes did not achieve full activation by myod, as determined by statistical criteria (q 0.05) and a twofold or more decrease in expression level (table 1; see also table s1 in the supplemental material)